Simplified schematic of the de novo pathway of cholesterol biosynthesis
Retinal Structure and Function in an Animal Model that Replicates the Biochemical Hallmarks of Desmosterolosis. Steven J. Fliesler, et al. Neurochem Res. ;25(5):685-694. PMC2844951, F1

Simplified schematic of the de novo pathway of cholesterol biosynthesis. At relatively low concentrations, U18666A inhibits cholesterol synthesis at the level of a penultimate enzyme in the pathway, desmosterol (Δ24) reductase. A secondary site of action (at high concentrations of U18666A) is at the level of oxidosqualene cyclase.
